EC 4.1.99.3: deoxyribodipyrimidine photo-lyase (BRENDA) (part 6 of 11)
Reaction: cyclobutadipyrimidine (in DNA) = 2 pyrimidine residues (in DNA)

Protein in Methanosarcina mazei: MM_0852 (Q8PYK9) [Kiontke 2011, Zhang 2017, Vechtomova 2020]
Reaction and mechanism in Methanosarcina mazei: cyclobutadipyrimidine (in DNA) = 2 pyrimidine residues (in DNA) (reaction mechanism, detailed overview) [Kiontke 2011]; cyclobutadipyrimidine (in DNA) = 2 pyrimidine residues (in DNA) (the repair of CPD reveals seven electron-transfer (ET) reactions among ten elementary steps by a cyclic ET radical mechanism through bifurcating ET pathways, a direct tunneling route mediated by the intervening adenine and a two-step hopping path bridged by the intermediate adenine from the cofactor to damaged DNA, through the conserved folded flavin at the active site. Repair photocycle of the PLs and development of a unified repair mechanism for all CPD PLs with the critical, bifurcating electron transfer pathways through the folded flavin cofactor in the conserved active site structure, overview) [Zhang 2017]
Natural substrates and products in Methanosarcina mazei: cyclobutadipyrimidine (in DNA) -> 2 pyrimidine residues (in DNA) (the enzyme catalyses light-driven DNA repair and photoreduction, but in contrast to class I enzymes lacks a high degree of binding discrimination between UV-damaged and intact duplex DNA) [Kiontke 2011]; cyclobutadipyrimidine (in DNA) -> 2 pyrimidine residues (in DNA) [Zhang 2017, Vechtomova 2020]
Substrates and products in Methanosarcina mazei: cyclobutadipyrimidine (in DNA) -> 2 pyrimidine residues (in DNA) [Kiontke 2011]; the class II enzyme lacks a high degree of binding discrimination between UV-damaged and intact duplex DNA, in contrast to class I enzymes. The lesion-binding mode differs from other photolyases by a larger DNA binding site, and an unrepaired CPD lesion is found flipped into the active site and recognized by a cluster of five water molecules next to the bound 3'-thymine base. Different from other members of the photolyase-cryptochrome family, class II photolyases appear to utilize an unusual, conserved tryptophan dyad as electron transfer pathway to the catalytic FAD cofactor [Kiontke 2011]; thymine dimers in AnCPDI and Atcry3 complexes -> ? (the conserved MmCPDII tryptophans W305 and W421 form the L-shaped walling of the active site that clamps the CPD lesion together with the side chain of the conserved M379. Upon repair the 5'-thymine base is expected to remain in place upon breakage of the C5-C5 and C6-C6 bonds by maintaining the p-stacking interactions with the indole moiety of W305, whereas the 3'-thymine dissociates by ca. 1 A away towards the thioether group of M379) [Kiontke 2011]; enzyme-substrate complex structure of class II PL from Methanosarcina mazei (MmPL) [Zhang 2017]
Cofactors in Methanosarcina mazei: FAD (the enzyme appears to utilize an unusual, conserved tryptophan dyad as electron transfer pathway to the catalytic FAD cofactor) [Kiontke 2011]; FAD (the enzyme is capable to photoreduce its catalytic FAD to the active FADH- form. The C-terminal FAD-binding subdomain contains the catalytic cofactor FAD in the U-shaped conformation. FAD-binding site and electron transfer pathway in class II photolyases, overview) [Kiontke 2011]; FAD (dependent on, adopts a uniquely folded configuration at the active site that plays a critical functional role in DNA repair, overview. Dynamics of flavin cofactor and its repair photocycles by different classes of photolyases, overview. Photolyase utilizes FADH-, not FAD- radical as the active state) [Zhang 2017]; FAD [Vechtomova 2020]
Function in Methanosarcina mazei: evolution (phylogenetic analysis, comparison of substrate binding and substrate specificity of class I and class II enzymes, overview. The enzyme shows the overall fold of the photolyase cryptochrome family, surface features of the photolyase-cryptochrome family bound to DNA lesions, overview) [Kiontke 2011]; illumination leads to the neutral semiquinoid state of the photolyase with maxima at 590 nm and 632 nm, respectively. Stabilizing role of asparagine N403 in class II photolyases. The innermost tryptophan W381 is crucial for catalytic activity, electron transfer pathway along the tryptophan catalytic triad W388-W360-W381 to FAD [Kiontke 2011]; physiological function (the enzyme catalyses light-driven DNA repair and photoreduction, but in contrast to class I enzymes lacks a high degree of binding discrimination between UV-damaged and intact duplex DNA) [Kiontke 2011]; evolution (the enzyme belongs to the enzyme superfamily of photolyase/cryptochromes. Dynamics of flavin cofactor and its repair photocycles by different classes of photolyases, overview. The unified, bifurcated electron transfer mechanism elucidates the molecular origin of various repair quantum yields of different photolyases from three life kingdoms. Classes of photolyases and structures of CPD and 6-4 photolyases, overview. The diverse subfamily of CPD photolyases consists of classes I, II and III, and ssDNA PLs) [Zhang 2017]; physiological function (CPD photolyase, a flavoenzyme containing flavin adenine dinucleotide (FAD) molecule as a catalytic cofactor, repairs UV-induced DNA damage of cyclobutane pyrimidine dimer (CPD) photoproduct using blue light. The FAD cofactor, conserved in the whole protein superfamily of photolyase/cryptochromes, adopts a unique folded configuration at the active site that plays a critical functional role in DNA repair) [Zhang 2017]; physiological function (the enzyme repairs DNA damage caused by UV-B radiation by exposure to UV-A/blue light simultaneously or subsequently) [Vechtomova 2020]
Variants in Methanosarcina mazei: N403A (replacement of asparagine N403 for either a non-polar alanine or a hydrophobic leucine causes complete loss of the catalytic FAD during purification by size exclusion chromatography) [Kiontke 2011]; N403L (replacement of asparagine N403 for either a non-polar alanine or a hydrophobic leucine causes complete loss of the catalytic FAD during purification by size exclusion chromatography) [Kiontke 2011]; W360F (mutation of the medial tryptophan, W360, gives a 22fold decrease of photoreduction activity relative to the wild type enzyme, no major build-up of the semiquinoid FADH radical species can be observed for W360F) [Kiontke 2011]; W381F (the mutation causes complete loss of photoreduction activity and a loss of 70% of incorporation of the catalytic FAD compared to the wild-type enzyme) [Kiontke 2011]
Subunits in Methanosarcina mazei: the structure of MmCPDII is organized in an N-terminal alpha/beta subdomain and a C-terminal all-helical subdomain, the C-terminal FAD-binding subdomain contains the catalytic cofactor FAD in the U-shaped conformation [Kiontke 2011]; enzyme-substrate complex structure of class II PL from Methanosarcina mazei (MmPL) [Zhang 2017]
Crystal structure in Methanosarcina mazei: hanging drop vapour diffusion method, crystal structure of the enzyme alone and in complex with cyclobutane pyrimidine dimer lesion-containing duplex DNA [Kiontke 2011]; purified enzyme with or without bound cyclobutadipyrimidine-DNA, hanging drop vapour diffusion method, 7.7 mg/ml protein with 0.5 M lithium sulfate and 7.5% w/v PEG 8000, 3-5 days, 4°C, X-ray diffraction structure determination and analysis at 1.5-2.2 A resolution [Kiontke 2011]
Cloning in Methanosarcina mazei: N-terminally His6-tagged fusion protein in Escherichia coli [Kiontke 2011]; phylogenetic analysis [Kiontke 2011]
Names used in Methanosarcina mazei: class II DNA photolyase [Kiontke 2011]; class II photolyase [Kiontke 2011]; MmCPDII [Kiontke 2011]; MM_0852 (locus name) [Kiontke 2011]; class II PL [Zhang 2017]; MmPL [Zhang 2017]; CPD photolyase [Vechtomova 2020]; cyclobutane pyrimidine dimer photolyase [Vechtomova 2020]; DNA photolyase [Vechtomova 2020]; PHR [Vechtomova 2020]

Protein in Xenopus laevis: studied in [Hitomi 2001, Tanida 2005, Selby 2006]; phr.L (Q3C2L7) [Vechtomova 2020]
Reaction and mechanism in Xenopus laevis: cyclobutadipyrimidine (in DNA) = 2 pyrimidine residues (in DNA) (mechanism) [Hitomi 2001]
Natural substrates and products in Xenopus laevis: cyclobutadipyrimidine (in DNA) -> 2 pyrimidine residues (in DNA) [Vechtomova 2020]
Substrates and products in Xenopus laevis: cyclobutadipyrimidine in DNA -> 2 pyrimidine residues in DNA [Hitomi 2001]; cyclobutadipyrimidine in DNA -> 2 pyrimidine residues in DNA (XlCry-DASH repairs the dimer but only in ssDNA) [Selby 2006]; cyclobutadipyrimidine in RNA -> 2 pyrimidine residues in RNA [Selby 2006]
Cofactors in Xenopus laevis: FAD [Vechtomova 2020]
Specific activity in Xenopus laevis: it is shown by in vitro and in vivo by photoreactivation assays and electrophoretic mobility shift assays that XlCry-DASH, as a member of the Cry-DASH enzymes, is specific for cyclobutane pyrimidine dimers in ssDNA [Selby 2006]
Function in Xenopus laevis: physiological function (the enzyme repairs DNA damage caused by UV-B radiation by exposure to UV-A/blue light simultaneously or subsequently) [Vechtomova 2020]
Source tissue in Xenopus laevis: eye [Tanida 2005]; heart [Tanida 2005]; liver [Tanida 2005]; oocyte [Tanida 2005]; skin [Tanida 2005]; small intestine [Tanida 2005]; spleen [Tanida 2005]
Variants in Xenopus laevis: H354A (affinity to substrate is comparable to wild-type enzyme, no activity) [Hitomi 2001]; H358A (affinity to substrate is comparable to wild-type enzyme, no activity) [Hitomi 2001]; L355A (low affinity to the substrate) [Hitomi 2001]; Q288A (affinity to substrate is comparable to wild-type enzyme) [Hitomi 2001]; W291A (affinity to substrate is comparable to wild-type enzyme, mutant retains some activity) [Hitomi 2001]; W398A (affinity to substrate is comparable to wild-type enzyme, mutant retains some activity) [Hitomi 2001]
Subunits in Xenopus laevis: x * 65000, SDS-PAGE [Tanida 2005]
Molecular weight in Xenopus laevis: 65000 Da (x * 65000, SDS-PAGE) [Tanida 2005]
pH optimum in Xenopus laevis: 8.5 [Hitomi 2001]; 7.5 (assay at) [Selby 2006]
pH range in Xenopus laevis: 7-10 (about 50% activity at pH 7, about 75% activity at pH 10) [Hitomi 2001]
Cloning in Xenopus laevis: XlCry-DASH belonging to the cryptochrome/photolyase class of enzymes called Cry-DASH proteins is shown to be photolyases with high degree of specificity for cyclobutane pyrimidine dimers in ssDNA [Selby 2006]
Application in Xenopus laevis: biotechnology (a new class of photolyases with specificity for cyclobutane pyrimidine dimers in ssDNA is defined. Members of these branch are found in bacteria, plants, and animals, and are designated Cry-DASH, because of the lack of significant photorepair activity on dsDNA) [Selby 2006]
Names used in Xenopus laevis: CPD photolyase [Tanida 2005, Vechtomova 2020]; cyclobutane pyrimidine dimer photolyase [Tanida 2005, Vechtomova 2020]; Cry-DASH [Selby 2006]; XlCry-DASH [Selby 2006]; DNA photolyase [Vechtomova 2020]; PHR [Vechtomova 2020]

Protein in Streptomyces griseus: studied in [Sancar  1987, Sutherland 1981, Eker 1981, Eker 1975, Sancar 1990, Sancar 2008]; phr (P12768) [Vechtomova 2020]
Reaction and mechanism in Streptomyces griseus: cyclobutadipyrimidine (in DNA) = 2 pyrimidine residues (in DNA) (mechanism) [Sancar 1990]
Natural substrates and products in Streptomyces griseus: cyclobutadipyrimidine in DNA -> ? (the enzyme converts the energy of light of near UV to visible wavelengths into chemical energy to break the cyclobutane ring of pyrimidine dimers in DNA and thus prevents the lethal and mutagenic effects of far UV, 200-300 nm) [Sancar  1987]; cyclobutadipyrimidine in DNA -> ? (light-dependent(300-600 nm) monomerization of cyclobutyl pyrimidine dimers, formed between adjacent pyrimidines on the same DNA strand, upon exposure to UV irradiation, 220-320 nm) [Sutherland 1981]; absolute dependence of catalysis by photolyase on light [Sancar 2008]; cyclobutadipyrimidine (in DNA) -> 2 pyrimidine residues (in DNA) [Vechtomova 2020]
Substrates and products in Streptomyces griseus: cyclobutadipyrimidine in DNA -> pyrimidine residues in DNA [Sancar  1987, Eker 1981, Eker 1975, Sancar 1990, Sancar 2008]; cyclobutadipyrimidine in DNA -> pyrimidine residues in DNA (light-dependent(300-600 nm) monomerization of cyclobutyl pyrimidine dimers, formed between adjacent pyrimidines on the same DNA strand, upon exposure to ultraviolet irradiation, 220-320 nm) [Sutherland 1981]
Cofactors in Streptomyces griseus: 5-deazaflavin (cofactor) [Sancar  1987]; FADH2 (FADH2 cofactor) [Sancar  1987]; 7,8-didemethyl-8-hydroxy-5-deazaflavin (part of the chromophore) [Sutherland 1981]; 7,8-didemethyl-8-hydroxy-5-deazaflavin (essential chromogenic part of the cofactor) [Eker 1981]; 5,10-methenyltetrahydrofolate [Sancar 2008]; FAD (the photolyase in its native state contains FAD in the two-electron reduced and deprotonated FADH- form, during purification under aerobic conditions, FADH- is oxidized to the rather stable blue neutral radical) [Sancar 2008]; FAD [Vechtomova 2020]
Function in Streptomyces griseus: physiological function (the enzyme repairs DNA damage caused by UV-B radiation by exposure to UV-A/blue light simultaneously or subsequently) [Vechtomova 2020]
Post-translational modification in Streptomyces griseus: side-chain modification (glycoprotein) [Sutherland 1981]
Subunits in Streptomyces griseus: monomer (1 * 49000) [Sancar  1987]; monomer [Sutherland 1981]; x * 50594, calculation from nucleotide sequence [Sancar 1990]
Molecular weight in Streptomyces griseus: 49000 Da [Sancar  1987]; 41000 Da [Sutherland 1981]; 50594 Da (x * 50594, calculation from nucleotide sequence) [Sancar 1990]
pH optimum in Streptomyces griseus: 7 [Sutherland 1981]
Names used in Streptomyces griseus: CPD photolyase [Sancar 2008, Vechtomova 2020]; photolyase [Sancar 2008]; cyclobutane pyrimidine dimer photolyase [Vechtomova 2020]; DNA photolyase [Vechtomova 2020]; PHR [Vechtomova 2020]

Protein in Caulobacter vibrioides: studied in [Oztuerk 2008, Chang 2010]; CCNA_01495 (A0A0H3C7H5) (i.e. Caulobacter ribroides) [Zhang 2017]; CCNA_01495 (A0A0H3C7H5) (i.e. Caulobacter riboides) [Zhang 2016]
Reaction and mechanism in Caulobacter vibrioides: cyclobutadipyrimidine (in DNA) = 2 pyrimidine residues (in DNA) (the repair of CPD reveals seven electron-transfer (ET) reactions among ten elementary steps by a cyclic ET radical mechanism through bifurcating ET pathways, a direct tunneling route mediated by the intervening adenine and a two-step hopping path bridged by the intermediate adenine from the cofactor to damaged DNA, through the conserved folded flavin at the active site. Repair photocycle of the PLs and development of a unified repair mechanism for all CPD PLs with the critical, bifurcating electron transfer pathways through the folded flavin cofactor in the conserved active site structure, overview) [Zhang 2017]; cyclobutadipyrimidine (in DNA) = 2 pyrimidine residues (in DNA) (photo-induced intramolecular electron transfer in photolyases and initial electron-transfer bifurcation in repair complexes. Seven electron-transfer reactions in 10 elementary steps in all classes of CPD photolyases. Unified electron-transfer pathway through a conserved structural configuration that bifurcates to favor direct tunneling in prokaryotes and a two step hopping mechanism in eukaryotes. Complete photocycles of CPD repair by class I and class II PLs, overview) [Zhang 2016]
Natural substrates and products in Caulobacter vibrioides: cyclobutadipyrimidine (in DNA) -> 2 pyrimidine residues (in DNA) [Zhang 2017, Zhang 2016]
Substrates and products in Caulobacter vibrioides: cyclobutadipyrimidine in DNA -> pyrimidine residues in DNA [Oztuerk 2008]; cyclobutadipyrimidine in DNA -> ? [Chang 2010]
Cofactors in Caulobacter vibrioides: 5,10-methenyltetrahydrofolate [Oztuerk 2008]; FAD [Oztuerk 2008]; FADH2 [Chang 2010]; methenyltetrahydrofolate [Chang 2010]; FAD (dependent on, adopts a uniquely folded configuration at the active site that plays a critical functional role in DNA repair, overview. Dynamics of flavin cofactor and its repair photocycles by different classes of photolyases, overview. Photolyase utilizes FADH-, not FAD- radical as the active state) [Zhang 2017]; FAD (the enzyme uses a fully reduced flavin, FADH-, cofactor to repair sunlight-induced DNA lesions) [Zhang 2016]
Function in Caulobacter vibrioides: evolution (the enzyme belongs to the enzyme superfamily of photolyase/cryptochromes. Dynamics of flavin cofactor and its repair photocycles by different classes of photolyases, overview. The unified, bifurcated electron transfer mechanism elucidates the molecular origin of various repair quantum yields of different photolyases from three life kingdoms. Classes of photolyases and structures of CPD and 6-4 photolyases, overview. The diverse subfamily of CPD photolyases consists of classes I, II and III, and ssDNA PLs) [Zhang 2017]; physiological function (CPD photolyase, a flavoenzyme containing flavin adenine dinucleotide (FAD) molecule as a catalytic cofactor, repairs UV-induced DNA damage of cyclobutane pyrimidine dimer (CPD) photoproduct using blue light. The FAD cofactor, conserved in the whole protein superfamily of photolyase/cryptochromes, adopts a unique folded configuration at the active site that plays a critical functional role in DNA repair) [Zhang 2017]; evolution (CPD photolyases are highly diversified and can be subdivided into three classes (I to III), as well as single-stranded DNA (ssDNA)-specific PLs. Unrooted phylogenetic tree of the PL-CRY protein family and representative members.The class II PL is distant from the other subfamilies, critical active-site residues that vary between the class I PLs and the other subfamilies, overview) [Zhang 2016]; physiological function (CPD photolyase is a blue-light-activated enzyme that repairs ultraviolet-induced DNA damage which occurs in the form of cyclobutane pyrimidine dimers (CPDs). The enzyme uses a fully reduced flavin (FADH-) cofactor to repair sunlight-induced DNA lesions) [Zhang 2016]
Variants in Caulobacter vibrioides: W395R (the mutation compromises FAD binding of wild type enzyme without significantly affecting the overall conformation of photolyase, the mutant has essentially lost its DNA binding activity, and the residual activity that remains cannot discriminate between damaged and undamaged DNA) [Oztuerk 2008]; W395R (fully binds methenyltetrahydrofolate but not fully reduced FADH-, life-time of 2.9 ns) [Chang 2010]
Cloning in Caulobacter vibrioides: expressed in Escherichia coli strain UNC523 [Oztuerk 2008]
Purification in Caulobacter vibrioides: amylose resin column chromatography [Oztuerk 2008]
Names used in Caulobacter vibrioides: photolyase (member of the class type III photolyases) [Oztuerk 2008]; PHR [Oztuerk 2008, Chang 2010]; CPD photolyase [Chang 2010, Zhang 2016]; CcPL [Zhang 2017, Zhang 2016]; class III PL [Zhang 2017, Zhang 2016]; DNA photolyase [Zhang 2016]

Protein in Botrytis cinerea: Bccry1 (A0A384JIP4), Bccry2 (A0A384JRT3) (Bccry1 (A0A384JIP4): i.e. Botrytis cinerea; Bccry2 (A0A384JRT3): i.e. Botrytis cinerea) [Cohrs 2017]
Natural substrates and products in Botrytis cinerea: cyclobutadipyrimidine (in DNA) -> 2 pyrimidine residues (in DNA) [Cohrs 2017]
Function in Botrytis cinerea: evolution (the enzyme BcCRY1 belongs to the cryptochrome/photolyase family (CPF), CPD photolyase subfamily) [Cohrs 2017]; evolution (the enzyme BcCRY2 belongs to the cryptochrome/photolyase family (CPF), cry-DASH subfamily) [Cohrs 2017]; malfunction (no changes in UV tolerance and therefore in the effectiveness of photoreactivation are observed for bccry2 deletion or overexpression strains. A retarded lesion spreading, 75% of wild-type, is noted for overexpressing OE::bccry2 strains following inoculation with conidia, overabundance of BcCRY2 causes reduced radial growth rates and delayed initiation of vegetative growth of germinating conidia in axenic culture, and this effect occurs independently of the light conditions) [Cohrs 2017]; malfunction (the DELTAbccry1 mutant is unable to grow after UV exposure for 6 min, absence of photoreactivation. Overexpression of bccry1 increases UV tolerance, OE::bccry1 conidia show more efficient photoreactivation than the wild-type. Reintroduction of bccry1 into the deficient DELTAbccry1 mutant restores the photorepair activity to wild-type levels. Neither deletion nor overexpression of bccry1 affects differentiation under the conditions tested, the strains show wild-type-like conidiation) [Cohrs 2017]; physiological function (conidiation in plant-pathogenic leotiomycete Bortrytis cinerea is induced by black/near-UV light, whose sensing is attributed to the action of cryptochrome/photolyase family (CPF) proteins. BcCRY2 belongs to the cry-DASH proteins and is dispensable for photorepair but performs regulatory functions by repressing conidiation in white and especially black/NUV light. Neither light nor the White Collar complex (WCC) is essential for the repression of conidiation through BcCRY2 when bccry2 is constitutively expressed. BcCRY2 affects the transcript levels of both WCC-induced and WCC-repressed genes, suggesting a signaling function downstream of the WCC. The enzyme is dispensable for photoinduction by black/NUV light. BcCRY2 acts as a cryptochrome with a signaling function in regulating photomorphogenesis (repression of conidiation). BcCRY2 functions in the regulation of vegetative growth, overview. BcCRY2 has a negative impact on conidiation, the R/G-rich region of BcCRY2 is not essential for the regulation of conidiation. No impact of BcCRY2 on sclerotial development) [Cohrs 2017]; physiological function (conidiation in plant-pathogenic leotiomycete Bortrytis cinerea is induced by black/near-UV light, whose sensing is attributed to the action of cryptochrome/photolyase family (CPF) proteins. CRY1 (BcCRY1), a cyclobutane pyrimidine dimer (CPD) photolyase, acts as the major enzyme of light-driven DNA repair (photoreactivation) and has no obvious role in signaling. The enzyme is dispensable for photoinduction by black/NUV light. BcCRY1 acts as the major photolyase in photoprotection, BcCRY1 is crucial for photorepair, overview. No impact of BcCRY1 on sclerotial development) [Cohrs 2017]
Expression in Botrytis cinerea: up-regulated (the transcription of bccry1 is induced by light in a White Collar complex (WCC)-dependent manner) [Cohrs 2017]; up-regulated (the transcription of bccry2 is induced by light in a White Collar complex (WCC)-dependent manner, but neither light nor the WCC is essential for the repression of conidiation through BcCRY2 when bccry2 is constitutively expressed) [Cohrs 2017]
Localisation in Botrytis cinerea: cytosol [Cohrs 2017]; no localization in nuclei [Cohrs 2017]; nucleus (exclusively) [Cohrs 2017]
Source tissue in Botrytis cinerea: conidium [Cohrs 2017]
Variants in Botrytis cinerea: generation of deletion mutant DELTAbccry1 and overexpression strain OE::bccry1, phenotype, overview [Cohrs 2017]; generation of deletion mutant DELTAbccry2 and overexpression strain OE::bccry2, phenotype, overview [Cohrs 2017]
Subunits in Botrytis cinerea: BcCRY1 comprises an N-terminal DNA photolyase domain (Pfam accession no. PF00875) and a C-terminal FAD-binding domain (PF03441). Further sequence analysis predicts a nuclear localization signal (192KRKR195) in the DNA photolyase domain [Cohrs 2017]; BcCRY2 features a N-terminal DNA photolyase (PF00875) domain and a C-terminal FAD-binding (PF03441) domain, and contains an additional C-terminal R/G-rich region that is often associated with the ability to interact with RNA [Cohrs 2017]
Cloning in Botrytis cinerea: gene bccry1, light-induced gene, DNA and amino acid sequence determination and analysis, sequence comparisons and phylogenetic tree, functional recombinant expression of GFP-tagged enzyme BcCRY1-GFP in Botrytis cinerea, it restores the wild-type phenotype in the BcCRY1 deletion mutant [Cohrs 2017]; gene bccry2, light-induced gene, DNA and amino acid sequence determination and analysis, sequence comparisons and phylogenetic tree, functional recombinant expression of GFP-tagged enzyme GFP-BcCRY2 in Botrytis cinerea, it restores the wild-type phenotype in the BcCRY2 deletion mutant [Cohrs 2017]
Names used in Botrytis cinerea: BcCRY1 [Cohrs 2017]; BcCRY2 [Cohrs 2017]; BCIN_05g08060 [Cohrs 2017]; BCIN_09g01620 [Cohrs 2017]; CPD photolyase [Cohrs 2017]; Cry1 [Cohrs 2017]; cyclobutane pyrimidine dimer photolyase [Cohrs 2017]

Protein in Oryza sativa: studied in [Hidema 2007, Okafuji 2010, Takahashi 2011]
Substrates and products in Oryza sativa: cyclobutadipyrimidine in DNA -> 2 pyrimidine residues in DNA [Hidema 2007]
Cofactors in Oryza sativa: FAD (binds the flavin cofactor in a pocket that is conserved in terms of its electronic properties. W399-W378-W406 may function as potential electron donors to the flavin and are possible candidate tryptophans for light-induced electron transfer) [Okafuji 2010]
Specific activity in Oryza sativa: transgenic rice plants bearing the CPD photolyase gene of the UV-resistant rice cultivar Sasanishiki in the sense orientation reveal up to 45.7fold higher CPD photolyase activities compared to wildtype are significantly more resistant to UVB-induced growth damage, and maintain significantly lower CPD levels in their leaves during growth under elevated UVB radiation. Rice plants bearing the CPD photolyase gene in the antisense orientation have little photolyase activity, are severely damaged by elevated UVB radiation, and maintain higher CPD levels in its leaves during growth under UVB radiation. [Hidema 2007]
Function in Oryza sativa: metabolism (photoreduction kinetics of class II photolyases are very similar to those of the other classes with even higher photoreduction rates in class II as compared to class I. W399-W378-W406 electron-transfer pathway is conserved among class II CPD photolyase enzymes) [Okafuji 2010]; malfunction (the CPD photoreactivation rate is undetectable in chloroplasts, mitochondria or nuclei in transgenic rice (AS-D) engineered to express antisense RNA targeting CPD photolyase in wildtype Sasanishiki rice cultivar with low levels of CPD photolyase activity) [Takahashi 2011]
Localisation in Oryza sativa: chloroplast (CPD photolyase functions in chloroplasts. Nuclei and chloroplasts have a relatively high proportion of the phosphorylated protein form) [Takahashi 2011]; mitochondrion (CPD photolyase functions in mitochondria. Mitochondria show a high proportion of non-phosphorylated CPD photolyase) [Takahashi 2011]; nucleus (CPD photolyase functions in nuclei. Nuclei and chloroplasts have a relatively high proportion of the phosphorylated protein form) [Takahashi 2011]
Source tissue in Oryza sativa: leaf [Hidema 2007]
Post-translational modification in Oryza sativa: phosphoprotein [Takahashi 2011]
Molecular weight in Oryza sativa: 54000 Da (phosphorylated CPD photolyase. Nuclei and chloroplasts have a relatively high proportion of the phosphorylated form) [Takahashi 2011]; 56000 Da (non-phosphorylated CPD photolyase. Mitochondria show a high proportion of non-phosphorylated CPD photolyase) [Takahashi 2011]
pH optimum in Oryza sativa: 7.2 (assay at) [Hidema 2007]
Temperature optimum in Oryza sativa: 30 °C (assay at) [Hidema 2007]
Storage in Oryza sativa: -70°C, 0.05 M sodium phosphate, pH 7.0, 0.1 M NaCl, 20% (v/v) glycerol [Okafuji 2010]
Cloning in Oryza sativa: transgenic rice plants bearing the CPD photolyase gene of the UV-resistant rice cultivar Sasanishiki in the sense and antisense orientation are generated [Hidema 2007]; GST-tagged class II CPD photolyase overexpressed in Escherichia coli [Okafuji 2010]
Purification in Oryza sativa: by using a Bio-Gel P6DG spin-column [Hidema 2007]
Names used in Oryza sativa: CPD photolyase [Hidema 2007, Okafuji 2010, Takahashi 2011]; class II CPD photolyase [Okafuji 2010]; class II cyclobutane pyrimidine dimer photolyase [Okafuji 2010]; class II photolyase [Okafuji 2010]; CPDII [Okafuji 2010]

References:
[Sancar  1987] Sancar , G.B.; Sancar, A. Structure and function of DNA photolyases (1987), Trends Biochem. Sci., 12, 259-261.
[Sutherland 1981] Sutherland, B.M. Photoreactivating enzymes (1981), The Enzymes, 3rd Ed. (Boyer, P. D. , ed. ), 14, 481-505.
[Eker 1981] Eker, A.P.M.; Dekker, R.H.; Berends, W. Photoreactivating enzyme from Streptomyces griseus-IV. On the nature of the chromophoric cofactor in Streptomyces griseus photoreactivating enzyme (1981), Photochem. Photobiol., 33, 65-72.
[Eker 1975] Eker, A.P.M.; Fichtinger-Schepman, A.M.J. Studies on a DNA photoreactivating enzyme from Streptomyces griseus. II. Purification of the enzyme (1975), Biochim. Biophys. Acta, 378, 54-63.
[Sancar 1990] Sancar, G.B. DNA photolyases: physical properties, action mechanism, and roles in dark repair (1990), Mutat. Res., 236, 147-160.
[Hitomi 2001] Hitomi, K.; Nakamura, H.; Kim, S.T.; Mizukoshi, T.; Ishikawa, T.; Iwai, S.; Todo, T. Role of two histidines in the (6-4) photolyase reaction (2001), J. Biol. Chem., 276, 10103-10109.
[Tanida 2005] Tanida, H.; Tahara, E.; Mochizuki, M.; Yamane, Y.; Ryoji, M. Purification, cDNA cloning, and expression profiles of the cyclobutane pyrimidine dimer photolyase of Xenopus laevis (2005), FEBS J., 272, 6098-6108.
[Hidema 2007] Hidema, J.; Taguchi, T.; Ono, T.; Teranishi, M.; Yamamoto, K.; Kumagai, T. Increase in CPD photolyase activity functions effectively to prevent growth inhibition caused by UVB radiation (2007), Plant J., 50, 70-79.
[Selby 2006] Selby, C.P.; Sancar, A. A cryptochrome/photolyase class of enzymes with single-stranded DNA-specific photolyase activity (2006), Proc. Natl. Acad. Sci. USA, 103, 17696-17700.
[Oztuerk 2008] Oztuerk, N.; Kao, Y.T.; Selby, C.P.; Kavakli, I.H.; Partch, C.L.; Zhong, D.; Sancar, A. Purification and characterization of a type III photolyase from Caulobacter crescentus (2008), Biochemistry, 47, 10255-10261.
[Sancar 2008] Sancar, A. Structure and function of photolyase and in vivo enzymology: 50th Anniversary (2008), J. Biol. Chem., 283, 32153-32157.
[Okafuji 2010] Okafuji, A.; Biskup, T.; Hitomi, K.; Getzoff, E.D.; Kaiser, G.; Batschauer, A.; Bacher, A.; Hidema, J.; Teranishi, M.; Yamamoto, K.; Schleicher, E.; Weber, S. Light-induced activation of class II cyclobutane pyrimidine dimer photolyases (2010), DNA Repair, 9, 495-505.
[Chang 2010] Chang, C.W.; Guo, L.; Kao, Y.T.; Li, J.; Tan, C.; Li, T.; Saxena, C.; Liu, Z.; Wang, L.; Sancar, A.; Zhong, D. Ultrafast solvation dynamics at binding and active sites of photolyases (2010), Proc. Natl. Acad. Sci. USA, 107, 2914-2919.
[Takahashi 2011] Takahashi, M.; Teranishi, M.; Ishida, H.; Kawasaki, J.; Takeuchi, A.; Yamaya, T.; Watanabe, M.; Makino, A.; Hidema, J. Cyclobutane pyrimidine dimer (CPD) photolyase repairs ultraviolet-B-induced CPDs in rice chloroplast and mitochondrial DNA (2011), Plant J., 66, 433-442.
[Kiontke 2011] Kiontke, S.; Geisselbrecht, Y.; Pokorny, R.; Carell, T.; Batschauer, A.; Essen, L.O. Crystal structures of an archaeal class II DNA photolyase and its complex with UV-damaged duplex DNA (2011), EMBO J., 30, 4437-4449.
[Cohrs 2017] Cohrs, K.; Schumacher, J. The two cryptochrome/photolyase family proteins fulfill distinct roles in DNA photorepair and regulation of conidiation in the gray mold fungus Botrytis cinerea (2017), Appl. Environ. Microbiol., 83, pii: e00812-17 .
[Zhang 2017] Zhang, M.; Wang, L.; Zhong, D. Photolyase dynamics and electron-transfer mechanisms of DNA repair (2017), Arch. Biochem. Biophys., 632, 158-174 .
[Zhang 2016] Zhang, M.; Wang, L.; Shu, S.; Sancar, A.; Zhong, D. Bifurcating electron-transfer pathways in DNA photolyases determine the repair quantum yield (2016), Science, 354, 209-213 .
[Vechtomova 2020] Vechtomova, Y.L.; Telegina, T.A.; Kritsky, M.S. Evolution of proteins of the DNA photolyase/cryptochrome family (2020), Biochemistry, 85, S131-S153.